MNXR123112: tRNA-guanosine(34) preQ1 transglycosylase

Reaction: 7-aminomethyl-7-carbaguanine + a guanine34 in tRNA = a 7-aminomethyl-7-deazaguanosine34 in tRNA + guanine
Mass and charge balanced.
Compounds:
- 7-aminomethyl-7-carbaguanine (MNXM1104395; chebi:58703), C7H10N5O, charge 1, SMILES NC1=NC2=C(C(=O)N1)C(C[NH3+])=CN2
- a guanine34 in tRNA (MNXM97435; metacycM:Guanine34-in-tRNAs), C10H11N5O11P2*2, charge -2, SMILES [*]OP(=O)([O-])OC[C@H]1O[C@@H](N2C=NC3=C2N=C(N)NC3=O)[C@H](O)[C@@H]1OP(=O)([O-])O[*]
- a 7-aminomethyl-7-deazaguanosine34 in tRNA (MNXM13191; metacycM:tRNA-with-7-aminomethyl-7-deazaguanine), C12H16N5O11P2*2, charge -1, SMILES [*]OP(=O)([O-])OC[C@H]1O[C@@H](N2C=C(C[NH3+])C3=C2N=C(N)NC3=O)[C@H](O)[C@@H]1OP(=O)([O-])O[*]
- guanine (MNXM733114; chebi:16235), C5H5N5O, charge 0, SMILES NC1=NC2=C(N=CN2)C(=O)N1
EC numbers: 2.4.2.29 (tRNA-guanosine(34) preQ1 transglycosylase)

The same reaction in each source database:
- MetaCyc RXN0-1321: a guanine34 in tRNA + preQ1 => a 7-aminomethyl-7-deazaguanosine34 in tRNA + guanine
